# C1a-C7a:*+*-O6a+O7a:C1z-C1z; C1y-C1z:*-O2a:C1x+C1x+C2y-C1x+C1x+C2y
KEGG reaction class RC02211 (atom-type changes at the reaction centre, the different atoms and the matched atoms)

Substrate-product pairs:
* ent-Kaurene / Stevioside

Reactions:
* ent-Kaurene <=> Stevioside (R08401)

Pathways:
* Diterpenoid biosynthesis (rn00904)
* Biosynthesis of secondary metabolites (rn01110)
